# Ismidenon (USAN)
KEGG drug D12867

Properties:
Formula: C15H12N2O
Exact mass: 236.0950
Mol weight: 236.27

Efficacy:
Neurodegenerative diseases agent

Targets:
CACNA1G

Pathways of the targets:
Calcium signaling pathway (hsa04020)

Classification:
Target-based classification of drugs > Ion channels > Voltage-gated ion channels > Calcium channels > CACNA1G

Comment:
Treatment of neurodegenerative diseases

Cross-references:
CAS: 887603-94-3
PubChem: 497621280
